Reaction: H2O + Arg-Pro-Pro-Gly-Npa-Phe-Pro-Phe-Arg <-> Arg-Pro-Pro-Gly-Npa + Phe-Pro-Phe-Arg (SABIO-RK)
MetaNetX Reaction: MNXR172353

Mus musculus: meprin A (EC 3.4.24.18).
  H2O + Arg-Pro-Pro-Gly-Npa-Phe-Pro-Phe-Arg => Arg-Pro-Pro-Gly-Npa + Phe-Pro-Phe-Arg; rate law Michaelis-Menten; pH 8.7; Km(Arg-Pro-Pro-Gly-Npa-Phe-Pro-Phe-Arg) 0.000226 M, concentration(unknown compound) 1.6e-08 M, kcat 7.6 s^-1, kcat/Km(Arg-Pro-Pro-Gly-Npa-Phe-Pro-Phe-Arg) 3.34e+04 M^-1 s^-1
Also curated for: Mus musculus EC 3.4.24.18 meprin A (PMID 1883833).